Pathway figure: Applications of Magnetite Nanoparticles in Cancer Immunotherapies: Present Hallmarks and Future Perspectives
Paper: Applications of Magnetite Nanoparticles in Cancer Immunotherapies: Present Hallmarks and Future Perspectives. Qingle Song, et al. Front Immunol. 2021;12:701485. PMC8524440, F2
Automatic matches of the figure's words to Homo sapiens gene names (unchecked): CD80, CD86, CTLA4, CD28, AN
Automatic matches of the figure's words to Mus musculus gene names (unchecked): Pd, Cd80, Cd86, Ctla4, Cd28, Mnp

Caption: Some representative approaches of MNPs to turn a “cold” tumor into “hot”. (A) MNP-based magnetic hyperthermia ablation therapy is capable of inducing tumor immunogenic cell death to promote the release of antigen for DC maturation, and the subsequent CTL activation and infiltration in the tumor. (B, C) MNPs carrying immune agents such as agonists can be applied (B) for potentiating DCs or (C) for potentiating CTLs. (D) MNPs carrying immune agents such as antibodies can bind CTLs, and direct them to the tumor with an improved accumulation and infiltration by the magnetic guidance. (E) The tumor accumulation of the immune checkpoint antibody can be enhanced by the conjugation on MNPs for an improved immunosuppressive pathway modulation with fewer adverse effects. DCs, dendritic cells; MDSCs, myeloid-derived suppressor cells; CTLs, cytotoxic T lymphocytes; Tregs, regulatory T cells; TAM, tumor-associated macrophages; NKs, natural killer cells; PD-1, programmed cell death protein 1; PD-L1, programmed cell death ligand 1; CTLA-4, cytotoxic T lymphocyte-associated protein 4.
